methionine degradation I (to homocysteine) (METHIONINE-DEG1-PWY)

Organism: Pseudomonas aeruginosa PAO1
Source: PAMDB

Proteins
S-adenosylmethionine synthase (metK, PA0546); S-adenosyl-L-homocysteine hydrolase adenosylhomocysteinase (adohcyase) (sahH, PA0432)

Metabolites
S-adenosyl-L-homocysteine; L-homocysteine; adenosine; H2O; L-methionine; ATP; phosphate; diphosphate; S-adenosyl-L-methionine

Reactions of these enzymes among the pathway's metabolites
1. L-Methionine + Water + Adenosine triphosphate => Phosphate + Pyrophosphate + S-adenosyl-L-methionine; enzyme: S-adenosylmethionine synthase (metK)